Curated chemical-gene interactions, Comparative Toxicogenomics Database
Organism: Macaca fascicularis

The compound analog results in decreased activity of protein:
- LDHC (PMID 3769483)

The compound results in decreased activity of protein:
- LDHC (PMID 3769483)

Compound: Gossypol (MeSH D006072)
